MNXR199106: 8-hydroxyadenine:oxygen oxidoreductase

Reaction: 2,8-dioxoadenine (MNXM34631) + H2O2 (MNXM732620) = 8-oxoadenine (MNXM39365) + O2 (MNXM735438) + H2O (WATER)
Mass and charge balanced.
EC numbers: 1.17.3.2 (xanthine oxidase)

The same reaction in each source database:
- KEGG R12990 (8-hydroxyadenine:oxygen oxidoreductase): 8-Hydroxyadenine + H2O + Oxygen <=> 2,8-Dihydroxyadenine + Hydrogen peroxide
